Organisms with evidence: Methanothermobacter marburgensis str. Marburg, Homo sapiens, Arabidopsis thaliana, Croton sublyratus, Pantoea agglomerans, Rhodobacter capsulatus, Capsicum annuum, Hevea brasiliensis, Saccharomyces cerevisiae, Diaporthe amygdali, Alternaria brassicicola ATCC 96836, Penicillium paxilli ATCC 26601, Aspergillus clavatus, Aspergillus stellatus, Aeropyrum pernix
Source: MetaCyc
The source copy stores no step order; order and directions below are inferred from shared metabolites.

Steps:
1. (2E,6E)-farnesyl diphosphate + isopentenyl diphosphate => geranylgeranyl diphosphate + diphosphate (EC 2.5.1.29)
   enzyme: ω,E,E,E-geranyl-geranyl diphosphate synthase [Methanothermobacter marburgensis], encoded by idsA (MTBMA_c05390); activated by Mn2+ (allosteric), Mg2+ (allosteric)
   enzyme: farnesyltranstransferase [Homo sapiens], encoded by GGPS1 (O95749)
   enzyme: geranylgeranyl pyrophosphate synthase [Arabidopsis thaliana], encoded by GGPS3 (At3g14550), GGPS1 (At4g36810); located in chloroplast, etioplast
   enzyme: geranylgeranyl diohosphate synthase, gene not recorded (protein phomopsene synthase)
   enzyme: geranylgeranyl pyrophosphate synthase [Arabidopsis thaliana], encoded by GGPS2 (At2g23800), GGPS4 (At2g18640); located in endoplasmic reticulum
   enzyme: geranylgeranyl pyrophosphate synthase [Croton sublyratus], encoded by GGPP (Q9SSU0)
   enzyme: geranylgeranyl diphosphate synthase [Pantoea agglomerans], encoded by crtE (P22873)
   enzyme: farnesyltranstransferase [Rhodobacter capsulatus], encoded by crtE (RCAP_rcc00684)
   enzyme: geranylgeranyl pyrophosphate synthase [Capsicum annuum], encoded by GGPPS (P80042)
   enzyme: geranylgeranyl pyrophosphate synthase [Hevea brasiliensis], encoded by hbgg (Q94ID7)
   enzyme: farnesyltranstransferase [Saccharomyces cerevisiae], encoded by BTS1 (YPL069C)
   enzyme: fusicoccadiene synthase [Diaporthe amygdali], encoded by PaDC4:GGS (A2PZA5)
   enzyme: geranylgeranyl diphosphate synthase [Alternaria brassicicola ATCC 96836], encoded by FS (C9K2Q3)
   enzyme: geranylgeranyl pyrophosphate synthase [Arabidopsis thaliana], encoded by GGPS6 (At1g49530); located in mitochondrion
   enzyme: geranylgeranyl diphosphate synthase [Penicillium paxilli ATCC 26601], encoded by paxG (Q9C446); located in peroxisome
   enzyme: geranylgeranyl diphosphate synthase [Aspergillus clavatus], encoded by OC (ACLA_076850); cofactors: Mg2+
   enzyme: geranylgeranyl diphosphate synthase, gene not recorded (protein stellata-2,6,19-triene synthase); cofactors: Mg2+
   enzyme: geranylgeranyl pyrophosphate synthase [Diaporthe amygdali], encoded by PS
   enzyme: geranylgeranyl pyrophosphate synthase [Aspergillus stellatus], encoded by Stl-SS
2. isopentenyl diphosphate + geranylgeranyl diphosphate => geranylfarnesyl diphosphate + diphosphate (EC 2.5.1.81)
   enzyme: geranylfarnesyl diphosphate synthase, gene not recorded (protein stellata-2,6,19-triene synthase); cofactors: Mg2+
   enzyme: geranylgeranyl diphosphate prenyltransferase [Aspergillus clavatus], encoded by OC (ACLA_076850); cofactors: Mg2+
   enzyme: geranylfarnesyl diphosphate synthase [Aeropyrum pernix], encoded by fgs (Q9UWR6)
   enzyme: geranylgeranyl diphosphate prenyltransferase [Aspergillus stellatus], encoded by Stl-SS
3. geranylfarnesyl diphosphate + H2O => ophiobolin F + diphosphate (EC 4.2.3.145)
   enzyme: ophiobolin F synthase [Aspergillus clavatus], encoded by OC (ACLA_076850); cofactors: Mg2+

Genes (18): idsA, GGPS1, GGPS3, GGPS2, GGPP, crtE, GGPPS, hbgg, BTS1, PaDC4:GGS, FS, GGPS6, paxG, OC, GGPS4, PS, Stl-SS, fgs

The pathway described above is: ophiobolin F biosynthesis

Identifier: PWY-7720
Pathway class: Sesquiterpenoid Biosynthesis
Expected taxonomic range: Fungi
